ketoisocaproate decarboxylase / decarboxylase

Organism: Arabidopsis thaliana

Subunits:
pyruvate decarboxylase 2 (PDC2, UniProt Q9FFT4), EC 4.1.1.1
Pyruvate decarboxylase 4 (PDC4, UniProt Q9M040), EC 4.1.1.1

Reactions catalysed:
Ketoleucine + Hydrogen Ion => Iso-Valeraldehyde + Carbon dioxide